Reaction: 15(S)-HETrE (MNXM33401) [side 1] = 15(S)-HETrE (MNXM33401) [side 2]
Mass and charge balanced. Transport between compartments.
Compounds:
- 15(S)-HETrE (MNXM33401; chebi:88348), C20H34O3, charge 0, SMILES CCCCC[C@H](O)/C=C/C=C\C/C=C\CCCCCCC(=O)O

The same reaction in each source database:
- BiGG: 15-hydroxy-(8Z,11Z,13E)-eicosatrienoate [model boundary] = 15-hydroxy-(8Z,11Z,13E)-eicosatrienoate [extracellular]

Names: Exchange of 15-Hydroxy- (8Z, 11Z, 13E)-Eicosatrienoate

Source identifiers: BiGG EX_CE2537_e
MetaNetX MNXR156442
